Thermodynamics of the reactions of isopentenyl-diphosphate-isomerase (EC 5.3.3.2), NIST TECRDB

isopentenyl diphosphate(aq) = dimethylallyl diphosphate(aq)
  Shah D.H.; Cleland W.W.; Porter J.W.; J. Biol. Chem.; 240 1946 (1965). Method: radioactivity. Buffer: Tris (0.048 mol dm-3) + HCl.
  - K' 6.7, T 310.15 K, pH 8, rating C